SEPHS2 (Homo sapiens): relations recorded in HumanCyc
The pairs below are inferred automatically from reactions and complexes. Any citations are for those, not for the pair itself.

SEPHS2 catalyses a step that follows the step catalysed by SCLY [PMID 1483038, 15534230, 20164179].
SEPHS2 catalyses a step that precedes the step catalysed by AK1; AK2 [PMID 5484814, 6182143, 15534230]; AK3; AK4; AK5 [PMID 10215863]; AK7; AK8; AMPD1 [PMID 1429593, 9857047, 15534230]; AMPD2 [PMID 1429593, 7646062, 9857047, 15534230, 15646034]; AMPD3 [PMID 1429593, 9857047, 15534230]; NT5C1A [PMID 8967393, 11133996]; NT5C1B [PMID 11690631, 12750059, 15534230]; NT5C2; NT5C3A; NT5E.